Organism: Homo sapiens
EC: 2.3.1.-, 4.2.1.17, 1.1.1.211
General function: Involved in catalytic activity
Domains: ECH (PF00378)

## Associated metabolites
Palmityl-CoA; Heptadecanoyl CoA; Stearoyl-CoA; Eicosanoyl-CoA; Acetyl-CoA; Propionyl-CoA; Butyryl-CoA; Pentanoyl-CoA; Heptanoyl-CoA; Octanoyl-CoA; Nonanoyl-CoA; Decanoyl-CoA (n-C10:0CoA); Undecanoyl-CoA; Lauroyl-CoA; Tetracosanoyl-CoA; Crotonoyl-CoA; Glutaconyl-CoA; trans-2-Hexenoyl-CoA; (2E)-Octenoyl-CoA; (2E)-Decenoyl-CoA; (2E)-Tetradecenoyl-CoA; 3Z-dodecenoyl-CoA; (2E)-Dodecenoyl-CoA; Isobutyryl-CoA; 2-Methylhexanoyl-CoA; Isovaleryl-CoA; Pristanoyl-CoA; 2-Methylbutyryl-CoA; Acrylyl-CoA; (2E)-Hexadecenoyl-CoA; trans-Octadec-2-enoyl-CoA; Hexanoyl-CoA

## Gene Ontology
Function: catalytic activity
Process: metabolic process

Protein: Putative uncharacterized protein HADHA (gene HADHA, UniProt Q53TA2, HMDBP11380, locus 2p23)